RNF8‐ and RNF168‐dependent ubiquitin signaling pathway at DSBs is stimulated by CHD4‐ and p400‐mediated chromatin remodeling
Chromatin and the DNA damage response: The cancer connection. Martijn S. Luijsterburg, et al. Mol Oncol. 2011 Aug;5(4):349-367. PMC5528312, Figure 2

The RNF8‐ and RNF168‐dependent ubiquitin signaling pathway at DSBs is stimulated by CHD4‐ and p400‐mediated chromatin remodeling. ATM phosphorylates H2AX (to form γH2AX) in DSB‐flanking chromatin to trigger MDC1 assembly and subsequent binding of ubiquitin ligase RNF8. The ensuing ubiquitylation by RNF8 (here indicated as mono‐ubiquitylation) and the subsequent downstream events are enhanced by the chromatin remodeling activities of p400 and CHD4, which presumably create a more open and accessible chromatin state that is amendable for ubiquitylation. While p400 is recruited to DSBs in an MDC1‐dependent manner, the mechanistic basis of CHD4 stimulation of the RNF8 pathways is not clear. Upon binding, MDC1 also mediates recruitment of the MMSET methyltransferase, which mediates the de novo formation of di‐methylated H4K20 at DSBs. What follows is the association of RNF168 with RNF8‐catalyzed ubiquitin, poly‐ubiquitin chain conjugation (here indicated as H2A poly‐ubiquitylation) by RNF168, and subsequently efficient recruitment of BRCA1 through its ubiquitin‐binding partner RAP80. Likewise, RNF8‐ and RNF168‐mediated ubiquitylation, together with MMSET‐induced H4K20 methylation, synergistically promote efficient 53BP1 assembly, which in turn triggers the recruitment of the EXPAND1 chromatin modulator.

Possible Homo sapiens genes, matched automatically to the figure's text: ATM, RNF8, MDC1, CHD4, BRCA1, RNF168
